Reaction: UDP-N-acetyl-alpha-D-glucosamine (MNXM1104529) + (3R)-3-Hydroxytetradecanoyl-[acyl-carrier protein] (MNXM728567) = UDP-3-O-[(3R)-3-hydroxytetradecanoyl]-N-acetyl-alpha-D-glucosamine (MNXM1107761) + ACP (MNXM740696)
Not balanced or not checked.
Compounds:
- UDP-N-acetyl-alpha-D-glucosamine (MNXM1104529; chebi:57705), C17H25N3O17P2, charge -2, SMILES CC(=O)N[C@H]1[C@@H](OP(=O)([O-])OP(=O)([O-])OC[C@H]2O[C@@H](N3C=CC(=O)NC3=O)[C@H](O)[C@@H]2O)O[C@H](CO)[C@@H](O)[C@@H]1O
- (3R)-3-Hydroxytetradecanoyl-[acyl-carrier protein] (MNXM728567; keggC:C04688), C14H27O2S*, charge 0, SMILES [*]SC(=O)C[C@H](O)CCCCCCCCCCC
- UDP-3-O-[(3R)-3-hydroxytetradecanoyl]-N-acetyl-alpha-D-glucosamine (MNXM1107761; chebi:61494), C31H51N3O19P2, charge -2, SMILES CCCCCCCCCCC[C@@H](O)CC(=O)O[C@H]1[C@H](O)[C@@H](CO)O[C@H](OP(=O)([O-])OP(=O)([O-])OC[C@H]2O[C@@H](N3C=CC(=O)NC3=O)[C@H](O)[C@@H]2O)[C@@H]1NC(C)=O
- ACP (MNXM740696; seedM:cpd11493)

The same reaction in each source database:
- ModelSEED: UDP-N-acetylglucosamine + H+ + HMA = UDP-3-O-(beta-hydroxymyristoyl)-N-acetylglucosamine + ACP

Names: (R)-3-Hydroxytetradecanoly-[acyl-carrier-protein]:UDP-N-acetyl-glucosamine 3-O-(3-hydroxytetradecanoyl)transferase; (R)-3-Hydroxytetradecanoly-[acyl-carrier-protein]:UDP-N-acetyl-; (R)-3-hydroxytetradecanoyl-[acyl-carrier protein]:UDP-N-acetylglucosamine 3-O-(3-hydroxytetradecanoyl)transferase; (R)-3-hydroxytetradecanoyl-[acyl-carrier-protein]:UDP-N-acetylglucosamine 3-O-(3-hydroxytetradecanoyl)transferase; R04567; UDP-N-acetylglucosamine acyltransferase; acyl-[acyl-carrier-protein]-UDP-N-acetylglucosamine O-acyltransferase; glucosamine 3-O-(3-hydroxytetradecanoyl)transferase; uridine diphosphoacetylglucosamine acyltransferase; acyl-[acyl-carrier-protein]--UDP-N-acetylglucosamine O-acyltransferase
EC numbers: 2.3.1.129 (acyl-[acyl-carrier-protein]--UDP-N-acetylglucosamine O-acyltransferase)
Source identifiers: ModelSEED rxn06729
MetaNetX MNXR146649
